RHEA:13501: biotin carboxylase

Enzyme classification: EC 6.3.4.14, biotin carboxylase
Equation: N(6)-biotinyl-L-lysyl-[protein] + hydrogencarbonate + ATP = N(6)-carboxybiotinyl-L-lysyl-[protein] + ADP + phosphate + H(+)
Left side:
- N(6)-biotinyl-L-lysyl-[protein]: GENERIC:10505; reactive part N(6)-biotinyl-L-lysine residue (CHEBI:83144)
- hydrogencarbonate: CHEBI:17544; formula CHO3, charge -1; SMILES O=C([O-])O
- ATP [ATP(4−)]: CHEBI:30616; formula C10H12N5O13P3, charge -4; SMILES Nc1ncnc2c1ncn2[C@@H]1O[C@H](COP(=O)([O-])OP(=O)([O-])OP(=O)([O-])[O-])[C@@H](O)[C@H]1O
Right side:
- N(6)-carboxybiotinyl-L-lysyl-[protein]: GENERIC:10506; reactive part carboxybiotinyl-L-lysine residue (CHEBI:83145)
- ADP [ADP(3−)]: CHEBI:456216; formula C10H12N5O10P2, charge -3; SMILES Nc1ncnc2c1ncn2[C@@H]1O[C@H](COP(=O)([O-])OP(=O)([O-])[O-])[C@@H](O)[C@H]1O
- phosphate [hydrogenphosphate]: CHEBI:43474; formula HO4P, charge -2; SMILES O=P([O-])([O-])O
- H(+) [hydron]: CHEBI:15378; formula H, charge 1; SMILES [H+]
Reaction SMILES (left to right): *N[C@@H](CCCCNC(=O)CCCC[C@@H]1SC[C@]2([H])NC(=O)N[C@]12[H])C(*)=O.O=C([O-])O.NC1=NC=NC2=C1N=CN2[C@@H]1O[C@H](COP(=O)([O-])OP(=O)([O-])OP(=O)([O-])[O-])[C@@H](O)[C@H]1O>>*N[C@@H](CCCCNC(=O)CCCC[C@@H]1SC[C@]2([H])N(C(=O)[O-])C(=O)N[C@]12[H])C(*)=O.NC1=NC=NC2=C1N=CN2[C@@H]1O[C@H](COP(=O)([O-])OP(=O)([O-])[O-])[C@@H](O)[C@H]1O.O=P([O-])([O-])O.[H+]
Status: approved, chemically balanced.
Gene Ontology function: GO:0004075 biotin carboxylase activity
Cross-references: EcoCyc BIOTIN-CARBOXYL-RXN; MetaCyc BIOTIN-CARBOXYL-RXN; KEGG R04385

Enzymes curated in Swiss-Prot (33 proteins, 26 organisms):
- Arabidopsis thaliana (Mouse-ear cress): ACC2, Acetyl-CoA carboxylase 2 (F4I1L3; by similarity); CAC2, Biotin carboxylase, chloroplastic (O04983; experimental; PMID:9414551); ACC1, Acetyl-CoA carboxylase 1 (Q38970; by similarity)
- Escherichia coli (strain K12): accC, Biotin carboxylase (P24182; experimental; PMID:16793549, PMID:19213731)
- Mycobacterium tuberculosis (strain ATCC 25618 / H37Rv): accA3, Biotin-dependent acyl-coenzyme A carboxylase alpha3 subunit (P96890; physiological direction left-to-right; experimental; PMID:16354663, PMID:16385038, PMID:17114269); accA1, Biotin-dependent 3-methylcrotonyl-coenzyme A carboxylase alpha1 subunit (P9WPQ3; physiological direction left-to-right; curator inference; PMID:25695631)
- Allochromatium vinosum (strain ATCC 17899 / DSM 180 / NBRC 103801 / NCIMB 10441 / D) (Chromatium vinosum): accC, Biotin carboxylase (O52058; by similarity)
- Bacillus subtilis (strain 168): accC2, Biotin carboxylase 2 (O34544; by similarity); accC1, Biotin carboxylase 1 (P49787; by similarity)
- Cryptosporiopsis sp. (strain 8999): dmxL1, Acetyl-CoA carboxylase dmxL1 (A0A4P8DJE6; by similarity)
- Dictyostelium discoideum (Social amoeba): accA, Acetyl-CoA carboxylase (Q54J08; by similarity)
- Escherichia coli O157:H7: accC, Biotin carboxylase (Q8X9B6; by similarity)
- Gallus gallus (Chicken): ACAC, Acetyl-CoA carboxylase (P11029; by similarity)
- Haemophilus influenzae (strain ATCC 51907 / DSM 11121 / KW20 / Rd): accC, Biotin carboxylase (P43873; by similarity)
- Halalkalibacterium halodurans (strain ATCC BAA-125 / DSM 18197 / FERM 7344 / JCM 9153 / C-125) (Bacillus halodurans): accC, Biotin carboxylase (Q9KDS9; by similarity)
- Haloferax mediterranei (strain ATCC 33500 / DSM 1411 / JCM 8866 / NBRC 14739 / NCIMB 2177 / R-4) (Halobacterium mediterranei): pccA, Propionyl-CoA carboxylase, biotin carboxylase and biotin-carboxyl carrier subunit (I3R7G3; physiological direction left-to-right; curator inference; PMID:25398867)
- Mycobacterium bovis (strain ATCC BAA-935 / AF2122/97): accA1, Biotin-dependent 3-methylcrotonyl-coenzyme A carboxylase alpha1 subunit (P0A509; physiological direction left-to-right; by similarity)
- Mycobacterium leprae (strain TN): bccA, Biotin-dependent acyl-coenzyme A carboxylase alpha3 subunit (P46392; physiological direction left-to-right; by similarity)
- Mycobacterium tuberculosis (strain CDC 1551 / Oshkosh): accA1, Biotin-dependent 3-methylcrotonyl-coenzyme A carboxylase alpha1 subunit (P9WPQ2; physiological direction left-to-right; by similarity)
- Nostoc sp. (strain PCC 7120 / SAG 25.82 / UTEX 2576): accC, Biotin carboxylase (Q06862; by similarity)
- Oryza sativa subsp. japonica (Rice): ACC2, Acetyl-CoA carboxylase 2 (B9FK36; by similarity); ACC1, Acetyl-CoA carboxylase 1 (Q8S6N5; by similarity)
- Populus euphratica (Euphrates poplar): Biotin carboxylase (P84546; by similarity)
- Populus trichocarpa (Western balsam poplar) (Populus balsamifera subsp. trichocarpa): POPTRDRAFT_831870, Biotin carboxylase 1, chloroplastic (B9HBA8; by similarity); POPTR_0018s14250g, Biotin carboxylase 2, chloroplastic (B9N843; by similarity)
- Pseudomonas aeruginosa (strain ATCC 15692 / DSM 22644 / CIP 104116 / JCM 14847 / LMG 12228 / 1C / PRS 101 / PAO1): accC, Biotin carboxylase (P37798; by similarity)
- Saccharomyces cerevisiae (strain ATCC 204508 / S288c) (Baker's yeast): HFA1, Acetyl-CoA carboxylase, mitochondrial (P32874; by similarity); ACC1, Acetyl-CoA carboxylase (Q00955; by similarity)
- Saccharomyces cerevisiae (strain JAY291) (Baker's yeast): HFA1, Acetyl-CoA carboxylase, mitochondrial (C7GRE4)
- Saccharomyces cerevisiae (strain Lalvin EC1118 / Prise de mousse) (Baker's yeast): HFA1, Acetyl-CoA carboxylase, mitochondrial (C8ZF72)
- Saccharomyces cerevisiae (strain RM11-1a) (Baker's yeast): HFA1, Acetyl-CoA carboxylase, mitochondrial (B3LM95)
- Saccharomyces cerevisiae (strain YJM789) (Baker's yeast): HFA1, Acetyl-CoA carboxylase, mitochondrial (A6ZMR9)
- Schizosaccharomyces pombe (strain 972 / ATCC 24843) (Fission yeast): cut6, Acetyl-CoA carboxylase (P78820; by similarity)

Literature: PMID:20952656, PMID:25398867, PMID:9414551, PMID:4922289
